# Tetrahydromonapterin Biosynthesis (SMP0002057, PW002043)

Organism: Escherichia coli
Category: Metabolite Pathway / Metabolic

## Description
This pathway demonstrates the biosynthesis of tetrahydromonapterin in E.coli. However, it is still unclear about biological role of tetrahydromonapterin. GTP cyclohydrolase 1 generates formic acid and 7,8-dihydroneopterin 3'-triphosphate with cofactor GTP and water. 7,8-dihydroneopterin 3'-triphosphate is converted to dihydromonapterin-triphosphate by d-erythro-7,8-dihydroneopterin triphosphate epimerase (folX). Later, dihydromonapterin-triphosphate is hydroxylated to dihydromethysticin, and eventually form tetrahydromonapterin via dihydromonapterin reductase (folM) with cofactor NADPH.

## Reactions and transport
1. Water + Guanosine triphosphate => Hydrogen Ion + 7,8-dihydroneopterin 3'-triphosphate + Formic acid; catalyst: GTP cyclohydrolase I (folE); EC 3.5.4.16
2. 7,8-dihydroneopterin 3'-triphosphate <=> Dihydromonapterin-triphosphate; catalyst: dihydroneopterin triphosphate 2'-epimerase (folX); EC 5.-.-.-
3. 3 Water + Dihydromonapterin-triphosphate => 2 Hydrogen Ion + Dihydromethysticin + 3 Phosphate
4. Hydrogen Ion + Dihydromethysticin + NADPH => NADP + Tetrahydromonapterin; catalyst: Dihydrofolate reductase folM (folM)

## Proteins
D-erythro-7,8-dihydroneopterin triphosphate epimerase (folX, P0AC19); GTP cyclohydrolase 1 (folE, P0A6T5); Dihydrofolate reductase folM (folM, P0AFS3)

## Metabolites
7,8-dihydroneopterin 3'-triphosphate; Dihydromethysticin; Dihydromonapterin-triphosphate; Formic acid; Guanosine triphosphate; Hydrogen Ion; NADP; NADPH; Phosphate; Tetrahydromonapterin; Water

## References
PMID 11934271, PMID 1665332, PMID 8304099, PMID 9278503, PMID 9006053, PMID 9182560, PMID 9205837, PMID 9097039, PMID 16738553